L-leucine biosynthesis in Prochlorococcus marinus (strain MIT 9301)

Class: Amino-acid biosynthesis

Sub-pathway: L-leucine from 3-methyl-2-oxobutanoate
Step 1 of 4: 2-isopropylmalate synthase, gene leuA (P9301_11721), UniProt A3PDH0, EC 2.3.3.13
  3-methyl-2-oxobutanoate + acetyl-CoA + H2O = (2S)-2-isopropylmalate + CoA + H(+) [RHEA:21524]
  Cofactors: Mn(2+)
  Location: Cytoplasm
  Function: Catalyzes the condensation of the acetyl group of acetyl-CoA with 3-methyl-2-oxobutanoate (2-ketoisovalerate) to form 3-carboxy-3-hydroxy-4-methylpentanoate (2-isopropylmalate).
  Evidence for the pathway: by sequence model
Step 2 of 4: 3-isopropylmalate dehydratase large subunit, gene leuC (P9301_02791), UniProt A3PAX7, EC 4.2.1.33
  (2R,3S)-3-isopropylmalate = (2S)-2-isopropylmalate [RHEA:32287]
  Cofactors: [4Fe-4S] cluster
  Function: Catalyzes the isomerization between 2-isopropylmalate and 3-isopropylmalate, via the formation of 2-isopropylmaleate.
  Evidence for the pathway: by sequence model
